EvgSA Two-Component Signal Transduction System

Organism: Escherichia coli K-12 MG1655
Source: EcoCyc 27.1

Identifier: PWY0-1490
Pathway class: Signal transduction pathways
Evidence: computational, experimental
References: PMID 18792678, 34234474, 1289796, 9535079

Summary:
The EvgSA two component signal transduction system (TCS) comprises EvgS - the membrane associated sensor kinase - and EvgA - the cytoplasmic response regulator. The EvgSA TCS initiates a complex transcriptional cascade that functions for acid and drug resistance [PMID 10923791, 19352034]. EvgSA is a key component of the glutamate-dependent acid response (AR2) (see [PMID 20603130]). Activation of the EvgSA system occurs under mild acidic conditions (pH 5-6) and in the presence of high concentrations of alkali metals [PMID 24957621]. 

Activation of the EvgSA signal transduction system (through use of a constitutively active EvgS mutant) directly upregulates at least six genes/operons including the transcriptional regulator "ydeO which upregulates gadE - the master regulator of acid resistance genes [PMID 19352034].

EvgS is a tripartite sensor kinase; upon activation, EvgS autophosphorylates and transphosphorylates EvgA via a four-step His-Asp-His-Asp phosphorelay (see [PMID 9501520]).

Interaction between the EvgSA and PhoQP two-component systems is mediated by the small membrane protein SafA (also called B1500) [PMID 15126461, 17998538, 21193607].

The EvgS/EvgA proteins have high sequence similarity to the Bordetella pertussis BvgS and BvgA proteins [PMID 1289796] which constitute a virulence related, well characterised two component system in this pathogenc bacteria (see [PMID 29018122]).

Reactions in order:
1. DNA-binding transcriptional activator EvgA [in] + EvgS-N-phospho-L-histidine-1137 [membrane] => DNA-binding transcriptional activator EvgA-phosphorylated [in] + sensor histidine kinase EvgS [membrane] (EC 2.7.99; EVGA-RXN; location: inner membrane (sensu Gram-negative Bacteria))
   no enzyme is linked to this step in the database
2. ATP [in] + sensor histidine kinase EvgS [membrane] => ADP [in] + EvgS-N-phospho-L-histidine-721 [membrane] (EC 2.7.13.3; RXN0-6493; location: inner membrane (sensu Gram-negative Bacteria))
   no enzyme is linked to this step in the database
3. EvgS-N-phospho-L-histidine-721 [membrane] => EvgS-phospho-L-aspartate [membrane] (EC 2.7.99; RXN0-6494; location: inner membrane)
   no enzyme is linked to this step in the database
4. EvgS-phospho-L-aspartate [membrane] => EvgS-N-phospho-L-histidine-1137 [membrane] (EC 2.7.99; RXN0-6495; location: inner membrane)
   no enzyme is linked to this step in the database

Genes (2): evgA, evgS
